Localization of the SIN proteins in fission yeast
Cytokinesis in Eukaryotes. David A. Guertin, et al. Microbiol Mol Biol Rev. 2002 Jun;66(2):155-178. PMC120788, F5

Model for localization of the SIN proteins in fission yeast. (A) The SPB is a regulatory headquarters for the organization and activation of the SIN pathway. (Panel 1) In interphase Clp1p is in the nucleolus, CDK activity is low, and Sid4p-Cdc11p, Cdc16p-Byr4p, and Spg1-GDP localize to the SPB. (Panel 2) Upon entry into mitosis, CDK activity becomes high, Clp1p leaves the nucleolus, Cdc16p-Byr4p leave both SPBs, and Spg1p converts to the GTP-bound form, which recruits Cdc7p to the SPB. Note that Clp1p also localizes to the SPB, spindle, and actomyosin ring; however, this has been omitted for simplicity. Upon anaphase onset, CDK activity begins to drop (panel 3), and then Cdc16-Byr4p return to one SPB, which results in conversion of Spg1-GTP to Spg1-GDP and loss of Cdc7p from that SPB (panel 4). In addition, Sid1p-Cdc14p are recruited to the Cdc7p-containing SPB. (Panel 5) Just prior to initiation of cytokinesis, the Sid2p-Mob1p complex localizes to the division site and is thought to deliver the signal to divide to the actomyosin ring. (Panel 6) Once the septum has fully formed, the cell returns to the interphase state. (See text for references.) (B and C) SIN proteins and the cytokinesis checkpoint. (B) In cells that have defects in actomyosin ring formation, SIN pathway activation proceeds normally; however, cells undergo a prolonged delay with the SIN “on,” Clp1p out of the nucleus, and CDK activity low, which blocks further nuclear division cycles until cytokinesis is complete. (See text for references.) (C) Sid2p-green fluorescent protein (green) localization in early anaphase (above) and in telophase (below). DNA (blue) and tubulin (red) are also shown.

Automatic matches of the figure's words to Homo sapiens gene names (unchecked): CDK12, CDK16, CDK20, CDK4, CDK18, CDK14, CDK3, CDC7, CDKL4, CDK19, CDK15, CDK7, CDK2, CDK17, CDKL1, L1CAM, CDK6, CDK8, CDKL3, CDK9, CDK5, CDK13, CDK10, CDK11A, CDKL2, CDK11B, CDK1, CDKL5
